Yilmaz2016 - Genome scale metabolic model - Caenorhabditis elegans (iCEL1273) (BioModels MODEL1604210000): Valine, leucine and isoleucine degradation
Organism: Caenorhabditis elegans
22 reactions and 35 genes.

reaction | equation | compartment | EC | gene rule | PMID
RM02765: Methylmalonyl-CoA epimerase | (R)-Methylmalonyl-CoA <=> (S)-Methylmalonyl-CoA | mitochondria | - | mce-1 | -
RM00833: (R)-Methylmalonyl-CoA CoA-carbonylmutase | (R)-Methylmalonyl-CoA <=> Succinyl-CoA | mitochondria | - | mmcm-1 | -
RM01090: L-Leucine:2-oxoglutarate aminotransferase | 2-Oxoglutarate + L-Leucine <=> 4-Methyl-2-oxopentanoate + L-Glutamate | mitochondria | - | bcat-1 or Y44A6D.5 | -
RM01214: L-Valine:2-oxoglutarate aminotransferase | 2-Oxoglutarate + L-Valine <=> 3-Methyl-2-oxobutanoate + L-Glutamate | mitochondria | - | bcat-1 or Y44A6D.5 | -
RM02199: L-Isoleucine:2-oxoglutarate aminotransferase | 2-Oxoglutarate + L-Isoleucine <=> (S)-3-Methyl-2-oxopentanoate + L-Glutamate | mitochondria | - | bcat-1 or Y44A6D.5 | -
RM04188: L-3-amino-isobutanoate:2-oxoglutarate aminotransferase | 2-Methyl-3-oxopropanoate + L-Glutamate <=> L-3-Amino-isobutanoate + 2-Oxoglutarate | mitochondria | - | gta-1 | -
RMC0013: 2-oxoisovalerate dehydrogenase (acylating; 3-methyl-2-oxopentanoate), mitochondrial | (S)-3-Methyl-2-oxopentanoate + CoA + NAD+ => 2-Methylbutanoyl-CoA + CO2 + NADH | mitochondria | - | ((bckd-1A [Y39E4A.3] or Y43F4A.4) and bckd-1B [tag-173]) and dld-1 and dbt-1 [ZK669.4] | -
RM03172: (S)-2-methylbutanoyl-CoA:acceptor 2,3-oxidoreductase | 2-Methylbutanoyl-CoA + Electron transfer flavoprotein oxidized <=> trans-2-Methylbut-2-enoyl-CoA + Electron transfer flavoprotein reduced | mitochondria | - | acdh-1 or acdh-2 or acdh-3 | -
RM04204: (2S,3S)-3-Hydroxy-2-methylbutanoyl-CoA hydro-liase | trans-2-Methylbut-2-enoyl-CoA + H2O <=> (S)-3-Hydroxy-2-methylbutyryl-CoA | mitochondria | - | (ech-6 or ech-7) or (ech-1.2 [T08B2.7] or ech-1.1 [ech-1]) or ech-3 | -
RM04203: (2S,3S)-3-hydroxy-2-methylbutanoyl-CoA:NAD+ oxidoreductase | (S)-3-Hydroxy-2-methylbutyryl-CoA + NAD+ <=> 2-Methyl-3-acetoacetyl-CoA + H+ + NADH | mitochondria | - | ard-1 or (B0272.3 or F54C8.1 or ech-8 or ech-9 or hacd-1) | -
RM00927: acetyl-CoA:propanoyl-CoA 2-C-acetyltransferase | 2-Methyl-3-acetoacetyl-CoA + CoA <=> Acetyl-CoA + Propanoyl-CoA | mitochondria | - | hadb-1 [B0303.3] or acaa-2 [F53A2.7] | -
RM01859: Propanoyl-CoA:carbon-dioxide ligase (ADP-forming) | ATP + Bicarbonate + Propanoyl-CoA => ADP + H+ + (S)-Methylmalonyl-CoA + Phosphate | mitochondria | - | pcca-1 and pccb-1 | -
RM02661: 2-methylpropanoyl-CoA:(acceptor) 2,3-oxidoreductase | Electron transfer flavoprotein oxidized + Isobutyryl-CoA <=> 2-Methylprop-2-enoyl-CoA + Electron transfer flavoprotein reduced | mitochondria | - | (acdh-1 or acdh-2 or acdh-3) or acdh-9 | -
RM04224: (S)-3-Hydroxyisobutyryl-CoA hydro-lyase | 2-Methylprop-2-enoyl-CoA + H2O <=> (S)-3-Hydroxyisobutyryl-CoA | mitochondria | - | (ech-6 or ech-7) or (ech-1.2 [T08B2.7] or ech-1.1 [ech-1]) or ech-3 | -
RM05064: (S)-3-Hydroxyisobutyryl-CoA hydrolase | (S)-3-Hydroxyisobutyryl-CoA + H2O => 3-Hydroxy-2-methylpropanoate + CoA + H+ | mitochondria | - | hach-1 [F09F7.4] | -
RM05066: 3-Hydroxy-2-methylpropanoate:NAD+ oxidoreductase | 3-Hydroxy-2-methylpropanoate + NAD+ <=> 2-Methyl-3-oxopropanoate + H+ + NADH | mitochondria | - | B0250.5 or (B0272.3 or F54C8.1 or ech-8 or ech-9 or hacd-1) | -
RM00935: (S)-Methylmalonate semialdehyde:NAD+ oxidoreductase (CoA-propanoylating) | 2-Methyl-3-oxopropanoate + CoA + NAD+ => CO2 + NADH + Propanoyl-CoA | mitochondria | - | alh-8 | -
RMC0012: 2-oxoisovalerate dehydrogenase (acylating; 3-methyl-2-oxobutanoate), mitochondrial | 3-Methyl-2-oxobutanoate + CoA + NAD+ => CO2 + Isobutyryl-CoA + NADH | mitochondria | - | ((bckd-1A [Y39E4A.3] or Y43F4A.4) and bckd-1B [tag-173]) and dld-1 and dbt-1 [ZK669.4] | -
RMC0011: 2-oxoisovalerate dehydrogenase (acylating; 4-methyl-2-oxopentaoate), mitochondrial | 4-Methyl-2-oxopentanoate + CoA + NAD+ => CO2 + Isovaleryl-CoA + NADH | mitochondria | - | ((bckd-1A [Y39E4A.3] or Y43F4A.4) and bckd-1B [tag-173]) and dld-1 and dbt-1 [ZK669.4] | -
RM04096: 3-Methylbutanoyl-CoA:(acceptor) 2,3-oxidoreductase | Electron transfer flavoprotein oxidized + Isovaleryl-CoA => 3-Methylbut-2-enoyl-CoA + Electron transfer flavoprotein reduced | mitochondria | - | ivd-1 | -
RM04138: 3-Methylcrotonoyl-CoA:carbon-dioxide ligase (ADP-forming) | 3-Methylbut-2-enoyl-CoA + ATP + Bicarbonate => 3-Methylglutaconyl-CoA + ADP + H+ + Phosphate | mitochondria | - | mccc-1 | -
RM02085: (S)-3-Hydroxy-3-methylglutaryl-CoA hydro-lyase (trans-3-methylglutaconyl-CoA-forming) | 3-Methylglutaconyl-CoA + H2O <=> Hydroxymethylglutaryl-CoA | mitochondria | - | ech-5 | -

Genes: bcat-1, Y44A6D.5, bckd-1A, Y43F4A.4, bckd-1B, dld-1, dbt-1, ivd-1, acdh-1, acdh-2, acdh-3, acdh-9, mccc-1, ech-6, ech-7, ech-1.2, ech-1.1, ech-3, hach-1, ard-1, B0272.3, F54C8.1, ech-8, ech-9, hacd-1, B0250.5, hadb-1, acaa-2, gta-1, alh-8, pcca-1, pccb-1, mce-1, mmcm-1, ech-5